# HTR1A-S1PR3 complex

Organism: Homo sapiens
Source: CORUM
Cell line: HEK-293 cells
Purification: coimmunoprecipitation
Reference: PMID 11854302

Subunits (2):
- HTR1A (5-hydroxytryptamine receptor 1A): 5-hydroxytryptamine receptor 1A
- S1PR3 (sphingosine-1-phosphate receptor 3): Sphingosine 1-phosphate receptor 3

Synonyms: HTR1A-EDG3 complex
Functions: sphingosine-1-phosphate receptor signaling pathway; G protein-coupled receptor signaling pathway; serotonin receptor signaling pathway
